Automatic matches of the figure's words to Homo sapiens gene names (unchecked): PEMT, CHKA, CEPT1, CHPT1, AGPS

Caption: Phosphatidylcholines constitute a major metabolic signature of VAT versus SAT. (A) A metabolic map of the glycerophospholipid pathway [modified from the KEGG pathway ()]. The gene expression of enzymes of the pathway, as found in the GTEx database, is shown as rectangles and the relative lipid accumulation found in our lipidomics study is shown as circles. (B–O) The accumulation of phospholipids found by our lipidomics study, and key enzymes for differential lipid groups found by qRT-PCR experiments. Blue lines represent a change of ≥10% in the SAT:VAT ratio. Red lines represent a change of ≤ −10% in the SAT:VAT ratio. Black lines represent a similar accumulation ±10%. n = 17; error bars represent SEMs; 1-tailed paired t test. AGPS, alkyldihydroxyacetonephosphate synthase; CDP, cytidine diphosphate; CEPT, choline/ethanolamine phosphotransferase; CHKA, choline kinase alpha; CHPT1, choline phosphotransferase 1; KEGG, Kyoto Encyclopedia of Genes and Genomes; PCYT1A,phosphate cytidylyltransferase 1, choline, alpha;PEMT, phosphatidylethanolamine N-methyltransferase; qRT-PCR, quantitative reverse transcriptase–PCR; SAT, subcutaneous adipose tissue; VAT, visceral adipose tissue.
Paper: Distinct infrastructure of lipid networks in visceral and subcutaneous adipose tissues in overweight humans. Anish Zacharia, et al. Am J Clin Nutr. 2020 Oct;112(4):979-990. PMC7528551, FIGURE 2
Pathway figure: Phosphatidylcholines constitute a major metabolic signature of VAT versus SAT
